Pnp: innate immunity interactions
Curated in InnateDB. Organism: Mus musculus.

Complex of 291 interactors (physical association; G3bp1 rna, Mug1 rna, Sepsecs rna, Kif24 rna, Rtn3 rna, Tmem210 rna, Bpifb5 rna, Bcas1 rna, Mamld1 rna, 4933411K16Rik rna, Mfge8 rna, Tead3 rna, Cope rna, P4htm rna, Dnttip1 rna, Rab11fip2 rna, Dnajc10 rna, Src rna, Fbxo28 rna, Fstl4 rna, Mrpl15 rna, Zc3h10 rna, Mob3b rna, Mt4 rna, Bdkrb1 rna, Hmox1 rna, 6030452D12Rik rna, Ubr3 rna, Ikbke rna, Ctnna1 rna, Dcaf7 rna, Kndc1 rna, Camk1g rna, Dcaf5 rna, Hira rna, Ranbp2 rna, Kpnb1 rna, Mink1 rna, BC025446 rna, 1700019G17Rik rna, Ddx17 rna, Taar9 rna, Pgf rna, Mapk8ip2 rna, Rps2 rna, Slc25a4 rna, Chid1 rna, Slc25a1 rna, Pycrl rna, Tmprss3 rna, Gm6460 rna, Draxin rna, Tnxb rna, Fus rna, Rangap1 rna, Stk17b rna, Gtpbp6 rna, Fgfr4 rna, Miox rna, 2310061C15Rik rna, Tnrc6c rna, Nlrc5 rna, Epn1 rna, Dlst rna, Neu1 rna, Asb13 rna, Rere rna, Luc7l2 rna, Srsf1 rna, Ccnc rna, Ebf4 rna, Chd4 rna, Mknk2 rna, Hadh rna, Scarf2 rna, 2310036O22Rik rna, Acsf2 rna, Cxcr4 rna, Ddi2 rna, Mtch2 rna, Zfp692 rna, Ifngr2 rna, March6 rna, Rundc3a rna, Snhg3 rna, Kpna2 rna, Sox15 rna, BC005537 rna, Hdac10 rna, Pcsk7 rna, Npm3 rna, Pfkl rna, Gabarap rna, Serpina10 rna, Ddx51 rna, Sdk2 rna, Csnk1g2 rna, Pi4ka rna, Rnf115 rna, Sumo3 rna, Gnpat rna, Masp2 rna, Tbrg4 rna, Vamp2 rna, Sdf2l1 rna, Alg9 rna, Cth rna, Parvg rna, Tssk5 rna, Sh3rf1 rna, Zranb2 rna, Sec24c rna, Recql5 rna, Psmd6 rna, Parl rna, Rsl24d1 rna, Rnf5 rna, Mdn1 rna, Rab4b rna, Rexo1 rna, Thumpd3 rna, Atp13a2 rna, Pou2af1 rna, Timm23 rna, Chd3 rna, Tmbim6 rna, Ifrd2 rna, Srsf5 rna, Gnas rna, Smg5 rna, Hnrnpab rna, Mal rna, Pex19 rna, Srpr rna, Rnf4 rna, Olfr1163 rna, Traf2 rna, Bap1 rna, Aspa rna, Shisa5 rna, Acaca rna, Ddx50 rna, Olfr684 rna, Rbx1 rna, Coq6 rna, Dtnb rna, Eif4g1 rna, Morc2a rna, Opn5 rna, Anapc2 rna, Lrrc33 rna, Rabggtb rna, Pdia6 rna, Tcf3 rna, Glt8d1 rna, Wdr61 rna, Inhbb rna, Adnp2 rna, Ilf3 rna, Ubp1 rna, Ranbp3 rna, R3hdm1 rna, Mcm7 rna, Xrn2 rna, Hiat1 rna, Mcm4 rna, Pa2g4 rna, P2rx4 rna, Dand5 rna, Slc29a1 rna, Elovl1 rna, Ccna2 rna, Rbm38 rna, Dtymk rna, Appbp2 rna, ORF61 rna, Mef2d rna, Mkrn1 rna, Tkt rna, Ddx49 rna, Dgkz rna, Amy1 rna, Nat10 rna, Ankzf1 rna, Cabin1 rna, Ptp4a2 rna, Lactb2 rna, Pml rna, Imp3 rna, Polr2d rna, Bst2 rna, Emd rna, 2010204K13Rik rna, D4Wsu53e rna, Lrrc71 rna, Rcl1 rna, Arhgap23 rna, Ahcy rna, Bhlhe40 rna, Cyb5r1 rna, Bag3 rna, Ivns1abp rna, Lphn1 rna, Ak2 rna, Spcs3 rna, Tug1 rna, Nedd8 rna, B4galt1 rna, Pitpnm2 rna, 2410001C21Rik rna, Actc1 rna, Rasal1 rna, Rnf123 rna, TDPOZ1 rna, 1300001I01Rik rna, Xrcc6bp1 rna, Rer1 rna, Cyb5b rna, Pcnp rna, Stmn1 rna, Nup62 rna, Gna11 rna, Ncapd2 rna, Dpp7 rna, Vipas39 rna, Arfgap1 rna, Cd72 rna, Mll2 rna, Klhdc2 rna, Mll3 rna, Rmnd1 rna, 2810008D09Rik rna, Wdr77 rna, Slc35c2 rna, Tlk2 rna, Pdcd6 rna, Irf3 rna, Rgl2 rna, Rrnad1 rna, Clk1 rna, BC005624 rna, Zcchc17 rna, Fermt3 rna, Dync1li1 rna, Ing4 rna, Ace rna, Mettl22 rna, Tef rna, Dnaja3 rna, Pafah1b3 rna, Pdcd11 rna, Atp2a1 rna, Sall1 rna, Ctsa rna, Atg4d rna, Rbm6 rna, Slc25a12 rna, Psmb7 rna, Dctn2 rna, Ino80 rna, Chtop rna, Fbxl3 rna, Bmi1 rna, Csnk1d rna, Arl1 rna, Clcn4-2 rna, Tuba3a rna, Oxct1 rna, Trim25 rna, Tbc1d23 rna, Pnp rna, Mbtd1 rna, Trim11 rna, Akt3 rna, Kif1c rna, Prpsap1 rna, Smap2 rna, Larp1 rna, Olfr456 rna, Supt4h1 rna, Spata2 rna, Uhrf1bp1l rna, Sae1 rna). rna immunoprecipitation, B cell, spleen, PMID 23553835